Organism: Caenorhabditis elegans

Steps in order:

1. Cleavage
Inputs: proNotch {cleavage site}
Outputs: Notch {form 1}
Location: Golgi trans face
Catalyst: Furin
Where:
  proNotch: any of NOTCH1, NOTCH4, NOTCH2, NOTCH3
  Notch {form 1} = complex of NECD, NTM
  NECD: any of NOTCH1, NOTCH4, NOTCH2, NOTCH3
  NTM: any of NOTCH1, NOTCH4, NOTCH2, NOTCH3
  Furin: any of FURIN
References, PMID: 14973298, 12651094, 10221902, 12049766, 9244302, 15288257
Leads to: step 2

2. Translocation
Inputs: Notch {form 1} [Golgi trans face]
Outputs: Notch {form 1} [plasma membrane (integral to plasma membrane)]
References, PMID: 10221902, 14986688, 15288257

Genes (0): 
Homo sapiens genes: FURIN, NOTCH1, NOTCH2, NOTCH3, NOTCH4

Name of the pathway: Notch secretory pathway (C. elegans) ( Notch signaling pathway Diagram )
INOH (Pathway Commons 12) MI0019728

References, PMID: 15288257